jak2a (ZFIN:ZDB-GENE-980526-481)
Organism: Danio rerio
Type: Gene Ontology causal activity model

Annotated activities:
- jak2a acts causally upstream of or within primitive hemopoiesis [mutant phenotype: PMID 17545503]
- jak2a acts causally upstream of or within positive regulation of receptor signaling pathway via JAK-STAT [direct assay: PMID 16459186]
- jak2a acts causally upstream of or within erythrocyte differentiation [genetic interaction: PMID 19772888]
- jak2a acts causally upstream of or within positive regulation of transcription by RNA polymerase II [direct assay: PMID 16459186]
- jak2a acts causally upstream of or within blood vessel morphogenesis [mutant phenotype: PMID 19059211]
- jak2a acts causally upstream of or within hemopoiesis [mutant phenotype: PMID 19059211]
- jak2a acts causally upstream of or within cell surface receptor signaling pathway via JAK-STAT [mutant phenotype: PMID 19772888]